1-Dehydro-9-fluoro-11-oxotestololactone
KEGG compound C15387

Properties
* Formula: C19H21FO4
* Exact mass: 332.1424
* Mol weight: 332.366

Cross-references
* PubChem: 17396384
* ChEBI: 79888
* NIKKAJI: J2.794.318G
